Inhibitor of nuclear factor kappa-B kinase subunit alpha (CHUK, UniProt O15111)

Organism: Homo sapiens
EC: 2.7.11.10

Reactions catalysed:
NF-kappa-B inhibitor alpha => NF-kappa-B inhibitor alpha + Phosphate

Reactions it takes part in:
Inhibitor of nuclear factor kappa-B kinase subunit alpha + Inhibitor of nuclear factor kappa-B kinase subunit beta => Inhibitor of nuclear factor kappa-B kinase subunit alpha + Inhibitor of nuclear factor kappa-B kinase subunit beta + Phosphate; catalysed by RAC-alpha serine/threonine-protein kinase
akt murine thymoma viral oncogene homolog 1 => Bcl2-associated agonist of cell death + Apoptosome-procaspase 9 complex + SMAD3-SMAD4-FOXO4 complex + Inhibitor of nuclear factor kappa-B kinase subunit alpha

Regulation:
akt murine thymoma viral oncogene homolog 1 activates (+) Inhibitor of nuclear factor kappa-B kinase subunit alpha
Inhibitor of nuclear factor kappa-B kinase subunit alpha activates (+) IKBKB,IKBKG,CHUK Complex
Inhibitor of nuclear factor kappa-B kinase subunit alpha activates (+) NFKB1,NFKBIA,RELA Complex with Phosphate
[Mitogen-activated protein kinase kinase kinase 14:Mitogen-activated protein kinase kinase kinase 1] activates (+) [Dual specificity phosphatase 1:Inhibitor of nuclear factor kappa-B kinase subunit alpha:Elongator complex protein 1:Inhibitor of nuclear factor kappa-B kinase subunit beta:Inhibitor of nuclear factor kappa-B kinase]
[Dual specificity phosphatase 1:Inhibitor of nuclear factor kappa-B kinase subunit alpha:Elongator complex protein 1:Inhibitor of nuclear factor kappa-B kinase subunit beta:Inhibitor of nuclear factor kappa-B kinase] activates (+) [Nuclear factor NF-kappa-B p105 subunit:NF-kappa-B inhibitor alpha]

Function:
Acts as part of the IKK complex in the conventional pathway of NF-kappa-B activation and phosphorylates inhibitors of NF-kappa-B thus leading to the dissociation of the inhibitor/NF- kappa-B complex and ultimately the degradation of the inhibitor. As part of the non-canonical pathway of NF-kappa-B activation, the MAP3K14-activated CHUK/IKKA homodimer phosphorylates NFKB2/p100 associated with RelB, inducing its proteolytic processing to NFKB2/p52 and the formation of NF-kappa-B RelB-p52 complexes. Also phosphorylates NCOA3. Phosphorylates 'Ser-10' of histone H3 at NF- kappa-B-regulated promoters during inflammatory responses triggered by cytokines